Data on one enzyme class from the literature (BRENDA) (part 2 of 3)
Reaction: D-glucose + a quinone = D-glucono-1,5-lactone + a quinol
Natural substrates and products in Aspergillus terreus: D-glucose + a quinone -> D-glucono-1,5-lactone + a reduced quinol [Mori 2011]; D-glucose + a quinone -> D-glucono-1,5-lactone + a quinol [Komori 2015]
Substrates and products in Aspergillus terreus: beta-D-glucose + Fe(CN)63- -> D-glucono-1,5-lactone + Fe(CN)64- [Tsujimura 2006]; D-glucose + oxidized 2,6-dichlorophenol indophenol -> D-glucono-1,5-lactone + reduced 2,6-dichlorophenol indophenol (with phenazine methosulfate) [Mori 2011]; D-xylose + oxidized 2,6-dichlorophenol indophenol -> D-xylono-1,5-lactone + reduced 2,6-dichlorophenol indophenol (with phenazine methosulfate) [Mori 2011]; substrate sppecificity, overview [Mori 2011]; alpha,alpha-trehalose + 2,6-dichlorophenolindophenol -> ? + reduced 2,6-dichlorophenolindophenol (0.5% activity compared to D-glucose) [Yang 2014]; D-galactose + 2,6-dichlorophenolindophenol -> D-galactono-1,5-lactone + reduced 2,6-dichlorophenolindophenol (2.2% activity compared to D-glucose) [Yang 2014]; D-glucose + 2,6-dichlorophenolindophenol -> D-glucono-1,5-lactone + reduced 2,6-dichlorophenolindophenol [Yang 2014]; D-lactose + 2,6-dichlorophenolindophenol -> D-lactono-1,5-lactone + reduced 2,6-dichlorophenolindophenol (0.6% activity compared to D-glucose) [Yang 2014]; D-xylose + 2,6-dichlorophenolindophenol -> D-xylono-1,5-lactone + reduced 2,6-dichlorophenolindophenol (7.4% activity compared to D-glucose) [Yang 2014]; L-arabinose + 2,6-dichlorophenolindophenol -> L-arabinono-1,5-lactone + reduced 2,6-dichlorophenolindophenol (1.5% activity compared to D-glucose) [Yang 2014]; maltose + 2,6-dichlorophenolindophenol -> maltono-1,5-lactone + reduced 2,6-dichlorophenolindophenol (17.7% activity compared to D-glucose) [Yang 2014]; no activity with D-fructose, S-sorbitol, and D-sucrose [Yang 2014]; D-glucose + 1,2-naphthoquinone -> D-glucono-1,5-lactone + 1,2-naphthoquinol (an electrochemical method is applied to evaluate the bimolecular rate constants of selected electron acceptors. With regard to the formal potential, higher kcat/Km values are found for ortho-quinones (including 9,10-phenanthrenequinone and 1,2-naphthoquinone) than for para-quinones in the reaction with FAD-GDH. Thus, the mechanism for effective electron transfer can be explained by steric hindrance (the electron transfer distance between the FAD site and the redox site of the quinone molecules)) [Tsuruoka 2017]; D-glucose + 9,10-phenanthrenequinone -> D-glucono-1,5-lactone + 9,10-phenanthrenequinol (an electrochemical method is applied to evaluate the bimolecular rate constants of selected electron acceptors. With regard to the formal potential, higher kcat/Km values are found for ortho-quinones (including 9,10-phenanthrenequinone and 1,2-naphthoquinone) than for para-quinones in the reaction with FAD-GDH. Thus, the mechanism for effective electron transfer can be explained by steric hindrance (the electron transfer distance between the FAD site and the redox site of the quinone molecules)) [Tsuruoka 2017]
Cofactors in Aspergillus terreus: FAD (dependent on) [Mori 2011]; FAD [Komori 2015, Yang 2014]
Metals and ions in Aspergillus terreus: Fe(CN)63- [Tsujimura 2006]; no activation by Ca2+ or Mg2+ [Tsujimura 2006]
Inhibitors (-) in Aspergillus terreus: not inhibited by EDTA (1-10 mM) [Tsujimura 2006]
KM in Aspergillus terreus: 65 mM for Fe(CN)63- (apparent KM-value) [Tsujimura 2006]; 89.7 mM for D-glucose (at pH 7.5 and 55°C) [Yang 2014]
kcat in Aspergillus terreus: 230 s-1 for Fe(CN)63- (apparent turnover number) [Tsujimura 2006]
Function in Aspergillus terreus: evolution (phylogenetic tree) [Mori 2011]
Subunits in Aspergillus terreus: x * 83000-150000, SDS-PAGE [Yang 2014]
pH optimum in Aspergillus terreus: 7.5 [Yang 2014]
pH range in Aspergillus terreus: 6-8 [Tsujimura 2006]; 6.5-8.5 (more than 70% activity between pH 6.0 and 8.5) [Yang 2014]
Temperature optimum in Aspergillus terreus: 50 °C [Tsujimura 2006]; 55 °C [Yang 2014]
Temperature range in Aspergillus terreus: 25-55 °C [Tsujimura 2006]; 30-65 °C (about 70% activity at 30°C, about 80% activity at 35°C, about 90% activity at 45°C, about 95% activity at 50°C, 100% activity at 55°C, about 98% activity at 60°C, about 85% activity at 65°C) [Yang 2014]
pH stability in Aspergillus terreus: 3-9 (the enzyme remains stable after 20 min at pH 3.0-9.0) [Yang 2014]
Thermal stability in Aspergillus terreus: 60 °C (the enzyme displays very high thermal stability with a half-life of 82 min at 60°C) [Yang 2014]
Crystal structure in Aspergillus terreus: sitting drop vapor diffusion method, using 30% (w/v) PEG 8000, 0.2 M ammonium sulfate, 0.1 M sodium acetate pH 4.5 [Komori 2015]
Cloning in Aspergillus terreus: DNA and amino acid sequence determination and analysis, phylogenetic tree, recombinant expression in Escherichia coli strain BL21 (DE3) [Mori 2011]; expressed in Aspergillus oryzae strain NS4 [Komori 2015]; expressed in Pichia pastoris strain GS115 [Yang 2014]
Purification in Aspergillus terreus: Toyopearl Butyl-650C column chromatography, DEAE Cellufine A-500m column chromatography, and Q-Sepharose column chromatography [Komori 2015]; isopropanol precipitation and nickel affinity column chromatography [Yang 2014]
Substrates and products in Rasamsonia emersonii: 2-deoxy-D-glucose + 2,6-dichlorophenolindophenol -> 2-deoxy-D-glucono-1,5-lactone + reduced 2,6-dichlorophenolindophenol (11.5% activity compared to D-glucose) [Ozawa 2017a]; D-glucose + 2,6-dichlorophenolindophenol -> D-glucono-1,5-lactone + reduced 2,6-dichlorophenolindophenol (high substrate specificity for D-glucose) [Ozawa 2017a]; D-xylose + 2,6-dichloroindophenol -> D-xylono-1,5-lactone + 2,6-dichlorophenolindophenol (24.8% activity compared to D-glucose) [Ozawa 2017a]; maltotriose + 2,6-dichlorophenolindophenol -> maltotriono-1,5-lactone + reduced 2,6-dichlorophenolindophenol (3.4% activity compared to D-glucose) [Ozawa 2017a]; no activity in the presence of maltose, D-arabinose, D-fructose, D-galactose, maltotetraose, D-mannitol, D-mannose, D-raffinose, D-sorbitol, sucrose, and D-trehalose [Ozawa 2017a]; D-glucose + 2,6-dichlorophenolindophenol -> D-glucono-1,5-lactone + reduced 2,6-dichlorophenolindophenol [Ozawa 2017b]; no substrate: maltose [Ozawa 2017b]
Cofactors in Rasamsonia emersonii: FAD [Ozawa 2017a]; FAD (purified protein shows major peaks of oxidized flavin at 380 and 450 nm) [Ozawa 2017b]
KM in Rasamsonia emersonii: 337 mM for D-glucose (pH 7.0, 37°C, glycosylated recombinant protein) [Ozawa 2017b]; 406 mM for D-glucose (pH 7.0, 37°C, unglycosylated recombinant protein) [Ozawa 2017b]
Specific activity in Rasamsonia emersonii: pH 7.0, 37°C, specific activity of unglycosylated recombinant protein is 9210 U/microM, specific activity of glycosylated recombinant protein is 8790 U/microM [Ozawa 2017b]
Localisation in Rasamsonia emersonii: extracellular (signal peptide consists of residues Met1 to Ala17) [Ozawa 2017b]
Post-translational modification in Rasamsonia emersonii: glycoprotein [Ozawa 2017a]; glycoprotein recombinant proteins have different glycoforms. Molecluar mass is 60000, recombinant protein expressed in Escherichia coli, i.e. unglycosylated, 90000-150000, expressed in Pichia pastoris, 110000-250000, expressed in Saccharomyces cerevisiae, respectively [Iwasa 2017]; glycoprotein (x * 90000-200000, recombinant protein produced in Pichia pastoris, SDS-PAGE. x * 65000, unglycosylated protein) [Ozawa 2017b]
Subunits in Rasamsonia emersonii: x * 60000, SDS-PAGE [Ozawa 2017a]; 60000, recombinant protein expressed in Escherichia coli, 90000-150000, expressed in Pichia pastoris, 110000-250000, expressed in Saccharomyces cerevisiae, respectively, SDS-PAGE. Recombinant proteins have different glycoforms [Iwasa 2017]; x * 90000-200000, recombinant protein produced in Pichia pastoris, SDS-PAGE. x * 65000, unglycosylated protein [Ozawa 2017b]
Molecular weight in Rasamsonia emersonii: 60000 Da (x * 60000, SDS-PAGE) [Ozawa 2017a]
pH optimum in Rasamsonia emersonii: 5 [Ozawa 2017a]; 5 (glycosylated recombinant protein) [Ozawa 2017b]; 6 (unglycosylated recombinant protein) [Ozawa 2017b]
Temperature optimum in Rasamsonia emersonii: 65-70 °C [Ozawa 2017a]; 60 °C (ungylcosylated recombinant protein) [Ozawa 2017b]; 65 °C (gylcosylated recombinant protein) [Ozawa 2017b]
Temperature range in Rasamsonia emersonii: 55-60 °C (ungylcosylated recombinant protein) [Ozawa 2017b]; 65-70 °C (gylcosylated recombinant protein) [Ozawa 2017b]
pH stability in Rasamsonia emersonii: 2-9 (the enzyme remains stable between pH 2.0 and 9.0) [Ozawa 2017a]; 2-9 (glycosylated recombinant protein) [Ozawa 2017b]; 3-8 (unglycosylated recombinant protein) [Ozawa 2017b]
Thermal stability in Rasamsonia emersonii: 40-70 °C (after heat treatment at 40-70°C for 15 min, unglycosylated enzyme maintains nearly 100% activity at temperatures up to 45°C, but completely loses activity at 60°C, while glycosylated enzyme displays high thermostability, maintaining 89% activity at 60°C. The melting temperature of the glycosylated enzyme is 66.4°C) [Ozawa 2017a]; 45 °C (15 min, no loss of activity) [Ozawa 2017b]; 52.7 °C (melting temperature, unglycosylated recombinant protein) [Ozawa 2017b]; 60 °C (15 min, unglycosylated recombinant protein, complete loss of activity, glycosylated recombinant protein, 89% residual activity) [Ozawa 2017b]; 66.4 °C (melting temperature, glycosylated recombinant protein) [Ozawa 2017b]
Cloning in Rasamsonia emersonii: expressed in Escherichia coli and Pichia pastoris [Ozawa 2017a]; expression in Escherichia coli, Pichia pastoris and Saccharomyces cerevisiae [Iwasa 2017]; expression in Escherichia coli and Pichia pastoris [Ozawa 2017b]
Purification in Rasamsonia emersonii: Ni-NTA agarose column chromatography [Ozawa 2017a]
Application in Rasamsonia emersonii: biotechnology construction of a direct electron transfer bioanode composed of FADGDH and a single-walled carbon nanotube. The bioanode exhibits a large anodic current due to the enzymatic reaction (1 mA/cm) at ambient temperature and works at 70°C for 12 h [Iwasa 2017]
Substrates and products in Thermoascus crustaceus: 2-deoxy-D-glucose + 2,6-dichlorophenolindophenol -> 2-deoxy-D-glucono-1,5-lactone + reduced 2,6-dichlorophenolindophenol (60.1% activity compared to D-glucose) [Ozawa 2017a]; D-glucose + 2,6-dichlorophenolindophenol -> D-glucono-1,5-lactone + reduced 2,6-dichlorophenolindophenol (high substrate specificity for D-glucose) [Ozawa 2017a]; D-xylose + 2,6-dichlorophenolindophenol -> D-xylono-1,5-lactone + reduced 2,6-dichlorophenolindophenol (27.6% activity compared to D-glucose) [Ozawa 2017a]; maltotriose + 2,6-dichlorophenolindophenol -> maltotriono-1,5-lactone + reduced 2,6-dichlorophenolindophenol (6.8% activity compared to D-glucose) [Ozawa 2017a]; no activity in the presence of maltose, D-arabinose, D-fructose, D-galactose, maltotetraose, D-mannitol, D-mannose, D-raffinose, D-sorbitol, sucrose, and D-trehalose [Ozawa 2017a]; D-glucose + 2,6-dichlorophenolindophenol -> D-glucono-1,5-lactone + reduced 2,6-dichlorophenolindophenol [Ozawa 2017b]; no substrate: maltose [Ozawa 2017b]
Cofactors in Thermoascus crustaceus: FAD [Ozawa 2017a]; FAD (purified protein shows major peaks of oxidized flavin at 380 and 450 nm) [Ozawa 2017b]
KM in Thermoascus crustaceus: 2.8 mM for D-glucose (pH 7.0, 37°C, glycosylated recombinant protein) [Ozawa 2017b]; 4.6 mM for D-glucose (pH 7.0, 37°C, unglycosylated recombinant protein) [Ozawa 2017b]
Specific activity in Thermoascus crustaceus: pH 7.0, 37°C, specific activity of unglycosylated recombinant protein is 16000 U/microM, specific activity of glycosylated recombinant protein is 13500 U/microM [Ozawa 2017b]
Localisation in Thermoascus crustaceus: extracellular (signal peptide consists of residues Met1 to Ala16) [Ozawa 2017b]
Post-translational modification in Thermoascus crustaceus: glycoprotein [Ozawa 2017a]; glycoprotein (x * 80000-200000, recombinant protein produced in Pichia pastoris, SDS-PAGE. x * 58000, unglycosylated protein) [Ozawa 2017b]
Subunits in Thermoascus crustaceus: x * 58000, SDS-PAGE [Ozawa 2017a]; x * 80000-200000, recombinant protein produced in Pichia pastoris, SDS-PAGE. x * 58000, unglycosylated protein [Ozawa 2017b]
Molecular weight in Thermoascus crustaceus: 58000 Da (x * 58000, SDS-PAGE) [Ozawa 2017a]
pH optimum in Thermoascus crustaceus: 5 [Ozawa 2017a]; 5 (both glycosylated and unglycosylated recombinant protein) [Ozawa 2017b]
Temperature optimum in Thermoascus crustaceus: 60-65 °C [Ozawa 2017a]; 60 °C (ungylcosylated recombinant protein) [Ozawa 2017b]; 65 °C (gylcosylated recombinant protein) [Ozawa 2017b]
Temperature range in Thermoascus crustaceus: 45-60 °C (ungylcosylated recombinant protein) [Ozawa 2017b]; 60-65 °C (gylcosylated recombinant protein) [Ozawa 2017b]
pH stability in Thermoascus crustaceus: 2-9 (the enzyme remains stable between pH 2.0 and 9.0) [Ozawa 2017a]; 2-9 (glycosylated recombinant protein) [Ozawa 2017b]; 3-8 (unglycosylated recombinant protein) [Ozawa 2017b]
Thermal stability in Thermoascus crustaceus: 40-62 °C (unglycosylated enzym e is stable at temperatures up to 45°C , while glycosylatedenzyme maintains 75% activity at 60°C. The melting temperature of the glycosylated enzyme is 62.5°C) [Ozawa 2017a]; 45 °C (15 min, no loss of activity) [Ozawa 2017b]; 51.6 °C (melting temperature, unglycosylated recombinant protein) [Ozawa 2017b]; 60 °C (15 min, unglycosylated recombinant protein, complete loss of activity, glycosylated recombinant protein, 75% residual activity) [Ozawa 2017b]; 62.5 °C (melting temperature, glycosylated recombinant protein) [Ozawa 2017b]
Cloning in Thermoascus crustaceus: expressed in Escherichia coli and Pichia pastoris [Ozawa 2017a]; expression in Escherichia coli and Pichia pastoris [Ozawa 2017b]
Purification in Thermoascus crustaceus: Ni-NTA agarose column chromatography [Ozawa 2017a]
Natural substrates and products in Aspergillus oryzae: D-glucose + a quinone -> D-glucono-1,5-lactone + a reduced quinol [Mori 2011, Monosik 2012]
Substrates and products in Aspergillus oryzae: D-glucose + 2,6-dichlorophenolindophenol -> D-gluconic acid + reduced 2,6-dichlorophenolindophenol [Bak 1967]; D-glucose + oxidized 2,6-dichlorophenol indophenol -> D-glucono-1,5-lactone + reduced 2,6-dichlorophenol indophenol (with phenazine methosulfate) [Mori 2011]; D-xylose + oxidized 2,6-dichlorophenol indophenol -> D-xylono-1,5-lactone + reduced 2,6-dichlorophenol indophenol (with phenazine methosulfate) [Mori 2011]; substrate sppecificity, overview [Mori 2011]
Cofactors in Aspergillus oryzae: FAD (contains 1 mol per mol of enzyme) [Bak 1967]; FAD (dependent on) [Mori 2011, Monosik 2012]
KM in Aspergillus oryzae: 3.09 mM for D-glucose (pH 7.4, 37°C, enzyme immobilized on amperometric electrode) [Monosik 2012]
Function in Aspergillus oryzae: evolution (phylogenetic tree) [Mori 2011]; amperometric glucose biosensor utilizing FAD-dependent glucose dehydrogenase immobilized on nanocomposite electrode. Unlike the common glucose oxidase based biosensor, the presented biosensors is O2-independent, method and biosensorevlauation, overview. Polyphenols also do not interfere at used measuring conditions. Determination of D-glucose in beverages and wines using biosensors, HPLC and enzymatic-spectrophotometric assay, overview [Monosik 2012]
Source tissue in Aspergillus oryzae: culture medium [Bak 1967]; mycelium [Bak 1967]
Post-translational modification in Aspergillus oryzae: glycoprotein (contains 24% carbohydrate consisting of glucose, mannose and hexosamines) [Bak 1967]
Variants in Aspergillus oryzae: amperometric glucose biosensor utilizing FAD-dependent glucose dehydrogenase immobilized on nanocomposite electrode. Unlike the common glucose oxidase based biosensor, the presented biosensors is O2-independent, method and biosensorevlauation, overview. Polyphenols also do not interfere at used measuring conditions. Determination of D-glucose in beverages and wines using biosensors, HPLC and enzymatic-spectrophotometric assay, overview [Monosik 2012]
Molecular weight in Aspergillus oryzae: 118000 Da (low speed sedimentation without reaching equilibrium) [Bak 1967]; 120000 Da (gel filtration) [Bak 1967]
pH optimum in Aspergillus oryzae: 7.4 (assay at) [Monosik 2012]
pH range in Aspergillus oryzae: 5.5-7.5 [Monosik 2012]
Temperature optimum in Aspergillus oryzae: 37 °C (assay at) [Monosik 2012]
pH stability in Aspergillus oryzae: 4 (30°C, 2 h, about 40% loss of activity) [Bak 1967]; 6-8 (30°C, 2 h, stable, rapid inactivation outside this range) [Bak 1967]
Thermal stability in Aspergillus oryzae: 30 °C (15 min, stable) [Bak 1967]; 50 °C (15 min, about 40% loss of activity) [Bak 1967]; 60 °C (15 min, complete loss of activity) [Bak 1967]
Stability in Aspergillus oryzae: glucose, 0.2 M, protects during heat treatment [Bak 1967]
Storage in Aspergillus oryzae: -18°C, 0.05 M potassium phosphate buffer, pH 6.5, 10% loss of activity after 3 months, 50% loss of activity after 6 months [Bak 1967]
Cloning in Aspergillus oryzae: DNA and amino acid sequence determination and analysis, phylogenetic tree, recombinant expression in Escherichia coli strain BL21 (DE3) [Mori 2011]
Application in Aspergillus oryzae: analysis (the enzyme can be used as O2-independent biosensor for glucoe detection) [Monosik 2012]; diagnostics (the enzyme can be used as O2-independent biosensor for glucoe detection) [Monosik 2012]; biofuel production (a glucose biofuel cell anode, in which the aminoferrocene and FAD-GDH-immobilized MgO-templated porous carbon is coated on a carbon cloth, is constructed. The anode is combined with bilirubin oxidase and a 2,2'-azino-bis(3-ethylbenzothiazoline-6-sulfonic acid)-immobilized biocathode) [Suzuki 2020]
Substrates and products in Pseudomonas sp.: D-galactose + acceptor -> D-galactono-1,5-lactone + reduced acceptor (6.5% of the activity with D-glucose) [Matsushita 1980]; D-glucose + 2,6-dichlorophenolindophenol -> D-gluconic acid + reduced 2,6-dichlorophenolindophenol [Matsushita 1980]; D-glucose + coenzyme Q1 -> D-glucono-1,5-lactone + reduced coenzyme Q1 [Matsushita 1980]; D-glucose + ferricyanide -> D-glucono-1,5-lactone + ferrocyanide [Matsushita 1980]; D-glucose + phenazine methosulfate -> D-glucono-1,5-lactone + reduced phenazine methosulfate [Matsushita 1980]; D-glucose + tetramethyl-p-phenylenediamine -> D-glucono-1,5-lactone + reduced tetramethyl-p-phenylenediamine [Matsushita 1980]; D-mannose + acceptor -> D-manno-1,5-lactone + reduced acceptor (8.6% of the activity with D-glucose) [Matsushita 1980]; D-xylose + acceptor -> D-xylono-1,5-lactone + reduced acceptor (13% of the activity with D-glucose) [Matsushita 1980]; L-arabinose + acceptor -> L-arabinono-1,5-lactone + reduced acceptor (2.8% of the activity with D-glucose) [Matsushita 1980]; L-rhamnose + acceptor -> L-rhamnone-1,5-lactone + reduced acceptor (7.5% of the activity with D-glucose) [Matsushita 1980]; maltose + acceptor -> ? (3.2% of the activity with D-glucose) [Matsushita 1980]
Inhibitors (-) in Pseudomonas sp.: p-benzoquinone (competitive inhibition of the activity with 2,6-dichlorophenolindophenol or coenzyme Q1, non-competitive inhibition of reaction with phenazine methosulfate) [Matsushita 1980]
KM in Pseudomonas sp.: 0.06 mM for coenzyme Q1 [Matsushita 1980]; 0.13 mM for phenazine methosulfate [Matsushita 1980]; 0.47 mM for D-glucose (reaction with 2,6-dichlorophenolindophenol at pH 6.0) [Matsushita 1980]; 0.56 mM for tetramethyl-p-phenylenediamine [Matsushita 1980]; 0.69 mM for ferricyanide [Matsushita 1980]; 1.6 mM for 2,6-dichlorophenolindophenol [Matsushita 1980]; 6.3 mM for D-glucose (reaction with phenazine methosulfate/2,6-dichlorophenolindophenol at pH 8.75) [Matsushita 1980]
Localisation in Pseudomonas sp.: cytoplasmic membrane (bound to) [Matsushita 1980]
Subunits in Pseudomonas sp.: monomer (1 * 87000, monomeric in presence of 1% Triton X-100, aggregation after removing the detergent, urea-SDS-PAGE) [Matsushita 1980]; aggregation in medium containing no Triton X-100 to dimers, trimers and tetramers [Matsushita 1980]
Molecular weight in Pseudomonas sp.: 87000 Da (1 * 87000, monomeric in presence of 1% Triton X-100, aggregation after removing the detergent, urea-SDS-PAGE) [Matsushita 1980]; 93000 Da (sucrose density gradient centrifugation, in presence of Triton X-100) [Matsushita 1980]
pH optimum in Pseudomonas sp.: 4.5 (reaction with ferricyanide) [Matsushita 1980]; 6 (reaction with 2,6-dichlorophenolindophenol) [Matsushita 1980]; 6.5 (reaction with coenzyme Q1) [Matsushita 1980]; 8.8 (reaction with phenazine methosulfate or tetramethyl-p-phenylenediamine) [Matsushita 1980]
Substrates and products in Aspergillus flavus: D-glucose + 2,6-dichlorophenolindophenol -> D-glucono-1,5-lactone + reduced 2,6-dichlorophenolindophenol (100% activity) [Sakai 2015]; D-xylose + 2,6-dichlorophenolindophenol -> D-xylono-1,5-lactone + reduced 2,6-dichlorophenolindophenol (17% activity compared to D-glucose) [Sakai 2015]; less than 1% activity with D-mannose, D-maltose, D-galactose, D-allose, D-lactose, D-fructose, sucrose, and cellobiose [Sakai 2015]; D-glucose + 2,6-dichlorophenolindophenol -> D-glucono-1,5-lactone + reduced 2,6-dichlorophenolindophenol [Yoshida 2015]
Cofactors in Aspergillus flavus: FAD [Sakai 2015, Yoshida 2015]
KM in Aspergillus flavus: 35 mM for D-glucose (mutant enzyme V149C7G190C, at pH 6.5 and 25°C) [Sakai 2015]; 35 mM for D-glucose (wild type enzyme, at pH 6.5 and 25°C) [Sakai 2015]
kcat in Aspergillus flavus: 760 s-1 for D-glucose (mutant enzyme V149C7G190C, at pH 6.5 and 25°C) [Sakai 2015]; 780 s-1 for D-glucose (wild type enzyme, at pH 6.5 and 25°C) [Sakai 2015]
kcat/KM in Aspergillus flavus: 22 mM-1 s-1 for D-glucose (mutant enzyme V149C7G190C, at pH 6.5 and 25°C) [Sakai 2015]; 22 mM-1 s-1 for D-glucose (wild type enzyme, at pH 6.5 and 25°C) [Sakai 2015]
Variants in Aspergillus flavus: V149C/G190C (the mutant shows a 110 min half-life of thermal inactivation at 45°C, which is 13fold greater than that of the wild type enzyme) [Sakai 2015]; H505A (the mutant enzyme shows drastic decrease in the enzymatic activity) [Yoshida 2015]; H548A (the mutant enzyme shows drastic decrease in the enzymatic activity) [Yoshida 2015]
Subunits in Aspergillus flavus: x * 60000, SDS-PAGE [Sakai 2015]; x * 61600, calculated from amino acid sequence [Sakai 2015]
Molecular weight in Aspergillus flavus: 60000 Da (x * 60000, SDS-PAGE) [Sakai 2015]; 61600 Da [Sakai 2015]
Thermal stability in Aspergillus flavus: 45 °C (the wild type enzyme is inactivated rapidly at 45°C, with less than 20% of the initial activity remaining after 25 min and a half-life of inactivation of less than 10 min) [Sakai 2015]
Crystal structure in Aspergillus flavus: in complex with FAD and/or D-glucono-1,5-lactone, sitting-drop vapor diffusion method, using 0.1 M of BisTris, pH 6.5, and 2225% (w/v) PEG3350 [Yoshida 2015]
Cloning in Aspergillus flavus: expressed in Escherichia coli strain Origami2(DE3) [Sakai 2015]; expressed in Escherichia coli strain Origami2 (DE3) [Yoshida 2015]
Purification in Aspergillus flavus: resource Q column chromatography [Sakai 2015, Yoshida 2015]
Substrates and products in Mucor circinelloides: D-galactose + 2,6-dichlorophenolindophenol -> D-galactono-1,5-lactone + reduced 2,6-dichlorophenolindophenol (0.44% activity compared to D-glucose) [Satake 2015]; D-glucose + 2,6-dichlorophenolindophenol -> D-glucono-1,5-lactone + reduced 2,6-dichlorophenolindophenol (the enzyme has high specificity toward D-glucose) [Satake 2015]; D-xylose + 2,6-dichlorophenolindophenol -> D-xylono-1,5-lactone + reduced 2,6-dichlorophenolindophenol (1.53% activity compared to D-glucose) [Satake 2015]; maltose + 2,6-dichlorophenol indophenol -> maltono-1,5-lactone + reduced 2,6-dichlorophenolindophenol (1.09% activity compared to D-glucose) [Satake 2015]; maltotetraose + 2,6-dichlorophenolindophenol -> maltotetraono-1,5-lactone + reduced 2,6-dichlorophenolindophenol (0.66% activity compared to D-glucose) [Satake 2015]; maltotriose + 2,6-dichlorophenolindophenol -> maltotriono-1,5-lactone + reduced 2,6-dichlorophenolindophenol (0.88% activity compared to D-glucose) [Satake 2015]; mannose + 2,6-dichlorophenolindophenol -> mannono-1,5-lactone + reduced 2,6-dichlorophenolindophenol (0.66% activity compared to D-glucose) [Satake 2015]; no activity with sucrose [Satake 2015]; trehalose + 2,6-dichlorophenolindophenol -> ? + reduced 2,6-dichlorophenolindophenol (0.22% activity compared to D-glucose) [Satake 2015]
Cofactors in Mucor circinelloides: FAD [Satake 2015]
KM in Mucor circinelloides: 28.3 mM for D-glucose (recombinant enzyme, apparent value, at pH 7.0 and 37°C) [Satake 2015]
kcat in Mucor circinelloides: 749.7 s-1 for D-glucose (recombinant enzyme, apparent value, at pH 7.0 and 37°C) [Satake 2015]
Source tissue in Mucor circinelloides: mycelium [Satake 2015]
Post-translational modification in Mucor circinelloides: glycoprotein [Satake 2015]
Subunits in Mucor circinelloides: x * 69537, calculated from amino acid sequence [Satake 2015]; x * 90000-130000, SDS-PAGE [Satake 2015]
Molecular weight in Mucor circinelloides: 80000 Da [Satake 2015]
pH optimum in Mucor circinelloides: 6-7.5 [Satake 2015]
Temperature optimum in Mucor circinelloides: 40 °C [Satake 2015]
Temperature range in Mucor circinelloides: 25-50 °C (about 70% activity at 25°C, about 90% activity at 30°C, about 95% activity at 35°C, 100% activity at 40°C, about 65% activity at 45°C, less than 20% activity at 50°C) [Satake 2015]
pH stability in Mucor circinelloides: 5 (approximately 80% of the enzymatic activity is retained after incubation at 40°C for 15 min at pH 5.0. Treatment at 25°C for 16 h shows that the enzyme is stable from pH 3.5 to 7.0) [Satake 2015]
Thermal stability in Mucor circinelloides: 25-40 °C (the enzyme remains stable after 15 min at 25-40°C, then activity drops to about 70% at 50°C and is completely lost at 55°C) [Satake 2015]
Cloning in Mucor circinelloides: expressed in Aspergillus sojae [Satake 2015]
Purification in Mucor circinelloides: Toyopearl-butyl 650C column chromatography and SP-Sepharose column chromatography [Satake 2015]
Substrates and products in Thermoascus aurantiacus: 2-deoxy-D-glucose + 2,6-dichlorophenolindophenol -> 2-deoxy-D-glucono-1,5-lactone + reduced 2,6-dichlorophenolindophenol (about 11% activity compared to D-glucose) [Iwasa 2016]; 2-deoxy-D-glucose + 2,6-dichlorophenolindophenol -> 2-deoxy-D-glucono-1,5-lactone + reduced 2,6-dichlorophenolindophenol (about 8.4% activity compared to D-glucose) [Iwasa 2016]; D-glucose + 2,6-dichlorophenolindophenol -> D-glucono-1,5-lactone + reduced 2,6-dichlorophenolindophenol (100% activity) [Iwasa 2016]; D-raffinose + 2,6-dichlorophenolindophenol -> ? + reduced 2,6-dichlorophenolindophenol (about 3.2% activity compared to D-glucose) [Iwasa 2016]; D-raffinose + 2,6-dichlorophenolindophenol -> ? + reduced 2,6-dichlorophenolindophenol (about 4.5% activity compared to D-glucose) [Iwasa 2016]; D-xylose + 2,6-dichlorophenolindophenol -> D-xylono-1,5-lactone + reduced 2,6-dichlorophenolindophenol (about 50% activity compared to D-glucose) [Iwasa 2016]; D-xylose + 2,6-dichlorophenolindophenol -> D-xylono-1,5-lactone + reduced 2,6-dichlorophenolindophenol (about 40% activity compared to D-glucose) [Iwasa 2016]; maltose + 2,6-dichlorophenolindophenol -> maltono-1,5-lactone + reduced 2,6-dichlorophenolindophenol (about 11% activity compared to D-glucose) [Iwasa 2016]; maltose + 2,6-dichlorophenolindophenol -> maltono-1,5-lactone + reduced 2,6-dichlorophenolindophenol (about 21% activity compared to D-glucose) [Iwasa 2016]; no activity with D-arabinose, D-cellobiose, D-fructose, D-galactose, lactitol, maltitol, D-mannitol, D-mannose, D-sorbitol, sucrose, and D-trehalose [Iwasa 2016]
Cofactors in Thermoascus aurantiacus: FAD [Iwasa 2016]
Post-translational modification in Thermoascus aurantiacus: glycoprotein [Iwasa 2016]
pH optimum in Thermoascus aurantiacus: 5 [Iwasa 2016]; 6-7 [Iwasa 2016]
Temperature optimum in Thermoascus aurantiacus: 70 °C [Iwasa 2016]
pH stability in Thermoascus aurantiacus: 3-11 (the enzyme is stable for 20 h between pH 3.0 and 11.0) [Iwasa 2016]
Thermal stability in Thermoascus aurantiacus: 40-60 °C (after heat treatment at 40-60°C for 15 min, the enzyme maintains its activity close to 100%) [Iwasa 2016]
Cloning in Thermoascus aurantiacus: expressed in Escherichia coli strain BLR(DE3) and Pichia pastoris strain GS115 [Iwasa 2016]

Enzyme: EC 1.1.5.9: glucose 1-dehydrogenase (FAD, quinone).
Protein in Aspergillus terreus: studied in [Tsujimura 2006, Mori 2011, Komori 2015, Tsuruoka 2017]; Q0CDD9 [Yang 2014]
Names used in Aspergillus terreus: FAD-dependent glucose dehydrogenase [Tsujimura 2006, Komori 2015, Yang 2014, Tsuruoka 2017]; FAD-GDH [Tsujimura 2006, Komori 2015, Yang 2014, Tsuruoka 2017]; FAD-glucose dehydrogenases [Mori 2011]; FADGDH [Mori 2011]; flavin adenine dinucleotide-dependent glucose dehydrogenase [Tsuruoka 2017]
Protein in Rasamsonia emersonii: A0A1E1GL61 [Ozawa 2017a, Iwasa 2017, Ozawa 2017b]
Names used in Rasamsonia emersonii: FAD-dependent glucose dehydrogenase [Ozawa 2017a]; FAD-GDH [Ozawa 2017a]; FADGDH [Iwasa 2017]; FADGH [Ozawa 2017b]
Protein in Thermoascus crustaceus: A0A1E1GL87 [Ozawa 2017a, Ozawa 2017b]
Names used in Thermoascus crustaceus: FAD-dependent glucose dehydrogenase [Ozawa 2017a]; FAD-GDH [Ozawa 2017a]; FADGH [Ozawa 2017b]
Protein in Aspergillus oryzae: studied in [Bak 1967, Mori 2011, Monosik 2012, Suzuki 2020]
Names used in Aspergillus oryzae: FAD-glucose dehydrogenases [Mori 2011]; FADGDH [Mori 2011]; FAD-dependent glucose dehydrogenase [Monosik 2012]; GDH-FAD [Monosik 2012]; FAD-GDH [Suzuki 2020]; flavin adenine dinucleotide-dependent glucose dehydrogenase [Suzuki 2020]
Protein in Pseudomonas sp.: studied in [Matsushita 1980]
Protein in Aspergillus flavus: F9C07_464 (B8MX95) [Sakai 2015, Yoshida 2015]
Names used in Aspergillus flavus: FAD-dependent glucose dehydrogenase [Sakai 2015, Yoshida 2015]; FAD-GDH [Sakai 2015]; FAD-glucose dehydrogenase [Sakai 2015]; FAD glucose dehydrogenase [Yoshida 2015]; FADGDH [Yoshida 2015]
Protein in Mucor circinelloides: studied in [Satake 2015]
Names used in Mucor circinelloides: FAD-dependent GDH [Satake 2015]; FAD-GDH [Satake 2015]
Protein in Thermoascus aurantiacus: studied in [Iwasa 2016]
Names used in Thermoascus aurantiacus: FAD-dependent glucose dehydrogenase [Iwasa 2016]; FADGDH [Iwasa 2016]

References:
[Bak 1967] Bak, T.G. Studies on glucose dehydrogenase of Aspergillus oryzae. II. Purification and physical and chemical properties (1967), Biochim. Biophys. Acta, 139, 277-293.
[Matsushita 1980] Matsushita, K.; Ohno, Y.; Shinagawa, E.; Adachi, O.; Ameyama, M. Gluconsäure bildende Enzyme bei Aspergillus niger (1980), Agric. Biol. Chem., 44, 1505-1512.
[Tsujimura 2006] Tsujimura, S.; Kojima, S.; Kano, K.; Ikeda, T.; Sato, M.; Sanada, H.; Omura, H. Novel FAD-dependent glucose dehydrogenase for a dioxygen-insensitive glucose biosensor (2006), Biosci. Biotechnol. Biochem., 70, 654-659.
[Mori 2011] Mori, K.; Nakajima, M.; Kojima, K.; Murakami, K.; Ferri, S.; Sode, K. Screening of Aspergillus-derived FAD-glucose dehydrogenases from fungal genome database (2011), Biotechnol. Lett., 33, 2255-2263.
[Monosik 2012] Monosik, R.; Stredansky, M.; Luspai, K.; Magdolen, P.; Sturdik, E. Amperometric glucose biosensor utilizing FAD-dependent glucose dehydrogenase immobilized on nanocomposite electrode (2012), Enzyme Microb. Technol., 50, 227-232.
[Komori 2015] Komori, H.; Inaka, K.; Furubayashi, N.; Honda, M.; Higuchi, Y. Crystallographic analysis of FAD-dependent glucose dehydrogenase (2015), Acta Crystallogr. Sect. F, 71, 1017-1019.
[Ozawa 2017a] Ozawa, K.; Iwasa, H.; Sasaki, N.; Kinoshita, N.; Hiratsuka, A.; Yokoyama, K. Identification and characterization of thermostable glucose dehydrogenases from thermophilic filamentous fungi (2017), Appl. Microbiol. Biotechnol., 101, 173-183.
[Sakai 2015] Sakai, G.; Kojima, K.; Mori, K.; Oonishi, Y.; Sode, K. Stabilization of fungi-derived recombinant FAD-dependent glucose dehydrogenase by introducing a disulfide bond (2015), Biotechnol. Lett., 37, 1091-1099.
[Iwasa 2016] Iwasa, H.; Ozawa, K.; Sasaki, N.; Kinoshita, N.; Hiratsuka, A.; Yokoyama, K. Thermostable FAD-dependent glucose dehydrogenases from thermophilic filamentous fungus Thermoascus aurantiacus (2016), Electrochemistry, 84, 342-348.
[Satake 2015] Satake, R.; Ichiyanagi, A.; Ichikawa, K.; Hirokawa, K.; Araki, Y.; Yoshimura, T.; Gomi, K. Novel glucose dehydrogenase from Mucor prainii: Purification, characterization, molecular cloning and gene expression in Aspergillus sojae (2015), J. Biosci. Bioeng., 120, 498-503.
[Yang 2014] Yang, Y.; Huang, L.; Wang, J.; Wang, X.; Xu, Z. Efficient expression, purification, and characterization of a novel FAD-dependent glucose dehydrogenase from Aspergillus terreus in Pichia pastoris (2014), J. Microbiol. Biotechnol., 24, 1516-1524.
[Yoshida 2015] Yoshida, H.; Sakai, G.; Mori, K.; Kojima, K.; Kamitori, S.; Sode, K. Structural analysis of fungus-derived FAD glucose dehydrogenase (2015), Sci. Rep., 5, 13498.
[Iwasa 2017] Iwasa, H.; Hiratsuka, A.; Yokoyama, K.; Uzawa, H.; Orihara, K.; Muguruma, H. Thermophilic Talaromyces emersonii flavin adenine dinucleotide-dependent glucose dehydrogenase bioanode for biosensor and biofuel cell applications (2017), ACS Omega, 2, 1660-1665 .
[Ozawa 2017b] Ozawa, K.; Iwasa, H.; Sasaki, N.; Kinoshita, N.; Hiratsuka, A.; Yokoyama, K. Identification and characterization of thermostable glucose dehydrogenases from thermophilic filamentous fungi (2017), Appl. Microbiol. Biotechnol., 101, 173-183 .
[Tsuruoka 2017] Tsuruoka, N.; Sadakane, T.; Hayashi, R.; Tsujimura, S. Bimolecular rate constants for FAD-dependent glucose dehydrogenase from Aspergillus terreus and organic electron Acceptors (2017), Int. J. Mol. Sci., 18, 604 .
[Suzuki 2020] Suzuki, R.; Shitanda, I.; Aikawa, T.; Tojo, T.; Kondo, T.; Tsujimura, S.; Itagaki, M.; Yuasa, M. Wearable glucose/oxygen biofuel cell fabricated using modified aminoferrocene and flavin adenine dinucleotide-dependent glucose dehydrogenase on poly(glycidyl methacrylate)-grafted MgO-templated carbon (2020), J. Power Sources, 479, 228807 .